Organism: Homo sapiens
Source: CORUM
Purification: anti bait coimmunoprecipitation
Reference: PMID 17210684

Subunits (4):
- AXIN1 (axin 1): Axin-1
- DAXX (death domain associated protein): Death domain-associated protein 6
- HIPK2 (homeodomain interacting protein kinase 2): Homeodomain-interacting protein kinase 2
- TP53 (tumor protein p53): Cellular tumor antigen p53

Complex: DAXX-Axin-p53-HIPK2 complex
Axin tethers DAXX to the tumor suppressor p53. UV induces colocalization of Axin, DAXX and HIPK2 in the nucleus.
Functions: nucleus; regulation of DNA-templated transcription; protein phosphorylation; apoptotic process; response to radiation; regulation of RNA biosynthetic process
